# ompA

Organism: Escherichia coli K-12 MG1655
Source: RegulonDB 14.5
Location: 1019013-1020053, reverse strand
Promoter sequences: the transcription start is the capital letter

Genes in order:
1. ompA (b0957): outer membrane protein A

Transcription units:
- ompA, from promoter ompAp2, start -134 from ompA, sequence tttcatatgcctgacggagttcacacttgtaagttttcaactacgttgtagactttacatCgccaggggtgctcggcataa; repressed by MicA, RseX. Strong evidence, PMID 6253901, 7001445, 12754220, 17426813.
- ompA, from promoter ompAp1 (sigma70), start -138 from ompA, sequence tttttttcatatgcctgacggagttcacacttgtaagttttcaactacgttgtagactttAcatcgccaggggtgctcggc; activated by CRP-cyclic-AMP; repressed by MicA, RseX. Strong evidence, PMID 6253901, 7001445, 12754220, 17426813.
